Relations between molecules in a Homo sapiens pathway from INOH.
The pairs below are inferred automatically from reactions and complexes. Any citations are for those, not for the pair itself. Where INOH names a whole class, such as kinases, every member is listed, tested or not.

- Each of 2-Oxo-glutaric acid, L-glutamic acid, succinic semialdehyde is consumed under control of ABAT.
- 4-Aminobutanoate is consumed under control of ABAT [PMID 7721088, 10407778].
- Each of 2-Oxo-glutaric acid, 4-Aminobutanoate is used to produce L-glutamic acid, succinic semialdehyde.
- Each of L-glutamic acid, succinic semialdehyde is used to produce 2-Oxo-glutaric acid, 4-Aminobutanoate.
- ABAT controls production of 2-Oxo-glutaric acid, L-glutamic acid, succinic semialdehyde; 4-Aminobutanoate [PMID 7721088, 10407778].
- 2-Oxo-glutaric acid reacts with 4-Aminobutanoate.
- 4-Aminobutanoate reacts with 2-Oxo-glutaric acid.
- L-glutamic acid reacts with succinic semialdehyde.

Genes (1): ABAT
Small molecules (4): 2-Oxo-glutaric acid; 4-Aminobutanoate; L-glutamic acid; succinic semialdehyde

Pathway: 2-Oxo-glutaric acid + 4-Amino-butanoic acid = L-Glutamic acid + Succinate semialdehyde ( Glutamic acid and Glutamine metabolism )